Testosterone
Macaca, Comparative Toxicogenomics Database, MeSH D013739

Interactions in context:
- GNRH1 protein results in increased abundance of Testosterone (PMID 3882872)
- LHRH, N-acetyl-(4-chlorophenylalanyl)(1)-(4-chlorophenylalanyl)(2)-tryptophyl(3)-arginyl(6)-alanine(10)- inhibits the reaction [GNRH1 protein results in increased abundance of Testosterone] (PMID 3882872)
